Pathway figure: Failure to Guard: Mitochondrial Protein Quality Control in Cancer
Paper: Failure to Guard: Mitochondrial Protein Quality Control in Cancer. Joseph E. Friedlander, et al. Int J Mol Sci. 2021 Aug;22(15):8306. PMC8348654, F1
Automatic matches of the figure's words to Homo sapiens gene names (unchecked): PAM, PREP, AR
Automatic matches of the figure's words to Mus musculus gene names (unchecked): Pam, Mela, Prep, Ar

Caption: Proteins are imported into mitochondria through multiple pathways. In yeast, protein precursors are synthesized by ribosomes in the cytosol and guided to the TOM complex on the OMM by chaperone Hsp70 and Hsp90, with the help of co-chaperones Ydj1 and Sti1. In the presequence pathway (left), precursors are first recognized by Tom20 of the TOM complex in the cytosol. Then, precursors are handed to Tom22 and subsequently brought through the Tom40 channel into the IMS. They are received by Tim50 of the TIM23 complex on the IMM and passed through to the matrix, with the help of the Tim44 protein and mtHsp70. The PAM complex prevents precursors from moving backwards out of the TIM23 complex. MPP cleaves the MTS to release proteins. Icp55 and Oct1 help remove any unstable amino acids from the N-terminal cleavage site of the proteins. Then, the presequence is degraded by PREP, and Oxa1 helps integrate mature proteins into the IMM when needed. In the pathways for non-cleavable proteins (right), carrier proteins (blue), proteins with cysteine residues (red), α-helical (purple), and β-barrel (brown) are shown. Carrier proteins pass through the TOM complex via the Tom40 channel into the IMS. Then, they are carried to their final location in the IMM by the TIM22 complex and other IMS chaperones. Precursors with cysteine residues also pass through the TOM complex via the Tom40 channel. Then, they are received by Mia40, which is regulated by Erv1, and helps create the disulfide bonds between cysteine residues and form mature proteins. α-helical precursors rely on Tom70 for recognition and do not localize to the IMS, as they are integrated into the OMM by the MIM complex. β-barrel precursors pass through the Tom40 pore into the IMS, and then moved to the SAM complex on the OMM via Tim chaperones, including Tim9, Tim10, and Tim12. Then, the SAM complex incorporates the mature proteins into the OMM. TOM: translocase of the outer membrane; OMM: Outer mitochondrial membrane; Hsp70: Heat-shock protein 70; Hsp90: Heat-shock protein 90; Ydj1: Yeast dnaJ 1; Sti1: Stress inducible protein 1; IMS: Intermembrane space; TIM: translocase of the inner membrane; IMM: Inner mitochondrial membrane; PAM: Presequence translocase-associated motor; MPP: Mitochondrial processing peptidase; MTS: Mitochondrial targeting sequence; Icp55: Intermediate cleaving peptidase 55; Oct1: Octapeptidyl aminopeptidase; PREP: Presequence peptidase; Oxa1: Mitochondrial inner membrane protein OXA1; Mia40: Mitochondrial intermembrane space import and assembly protein 40; Erv1: FAD-linked sulfhydryl oxidase ERV1; MIM: mitochondrial import complex; SAM: Sorting and assembly machinery.
